# Diethylene glycol
KEGG compound C14689
Also called: 2,2'-Oxydiethanol; 1,5-Dihydroxy-3-oxapentane

## Properties
Formula: C4H10O3
Exact mass: 106.0630
Mol weight: 106.12

## Cross-references
CAS: 111-46-6
PubChem: 17395688
PDB-CCD: PEG[PDBj]
NIKKAJI: J5.110A
